Data on one enzyme class from the literature (BRENDA) (part 2 of 4)

Metals and ions:
- Ca2+ (the crystal structure reveals an EF domain with two Ca2+-binding motifs inserted within the catalytic domain. The proximity of the EF domain to the active site suggests that Ca2+ binding is relevant to the catalytic activity. Functional analysis demonstrates that Ca2+-binding affinity of P4H-TM is within the range of physiological Ca2+ concentration in the endoplasmic reticulum. P4H-TM is found both as a monomer and a dimer in the solution, but the monomer-dimer equilibrium is not regulated by Ca2+); Homo sapiens [Myllykoski 2021]
- Fe2+ (dependent on); Homo sapiens [Pappalardi 2011, Kwon 2011, Masson 2012, Cao 2012]
- Fe2+ (dependent on, non-heme iron); Homo sapiens [Flagg 2012, Pektas 2013]
- Fe2+ (required); Homo sapiens [Ivan 2001, Nguyen 2013, Tarhonskaya 2014]
- Fe2+ (required. the enzyme activity is inhibited by substitution of Fe2+ with Co2+ or Ni2+); Homo sapiens [Jaakkola 2001]
- Fe2+ (the catalytic site contained bound Fe2+ and N-oxalylglycine); Homo sapiens [Myllykoski 2021]
- Fe2+ (the enzyme contains Fe2+); Homo sapiens [Bruick 2001]
- Zn2+ (the enzyme contains a zinc finger motif); Mus musculus [Arsenault 2016]

Activators (+):
- ascorbate; Homo sapiens [Pappalardi 2011, Flagg 2012, Pektas 2013, Cao 2012]
- ascorbate (activates, Km: 0.14 mM); Homo sapiens [Hirsila 2003]
- ascorbate (activates, Km: 0.17 mM); Homo sapiens [Hirsila 2003]
- ascorbate (activates, Km: 0.18 mM); Homo sapiens [Hirsila 2003]
- ascorbate (enhances activity); Homo sapiens [Jaakkola 2001]
- ascorbate (required); Homo sapiens [Masson 2012]
- ascorbate (slightly activating); Homo sapiens [Geng 2011]

Inhibitors (-):
- inhibition of the recombinant human PHD3 activity by tetraazamacrocycles, overview; Homo sapiens [Cao 2012]
- polynitrogen compound as HIF-1alpha PHD3 inhibitors, the metal complexes of these polynitrogen compounds cannot inhibit the catalytical activity of PHD3, overview. The inhibitory mechanism of PHD3 activity by polynitrogen compounds is due to their binding to iron to form stable coordination complexes; Homo sapiens [Geng 2011]
- screening of iron chelators pyridines, hydroxypyrones/hydroxypyridinones, and catechols as inhibitors for PHD2, analysis of selectivity of the inhibitors for PHD2 compared to FIH, EC 1.14.11.30. Ligand binding kinetics and structural analysis, overview. Representative inhibitors bind to the metal center in PHD2 as an 2-oxoglutarate mimic; Homo sapiens [Flagg 2012]
- temporal dynamics of hydroxylase inhibition, overview; Homo sapiens [Nguyen 2013]
- the peptide inhibitors consist of amino acids identical to those in the CODD556-575 except the 564 proline residue, and target the C-terminal oxygen-dependent degradation domain binding site in the PHD2 active pocket. Specific inhibition of PHD2, no inhibition of FIH, EC 1.14.11.30; Homo sapiens [Kwon 2011]
- (2R)-[2-[2-(5-cyano-3-hydroxypyridin-2-yl)-1,3-thiazol-4-yl]acetamido](phenyl)acetic acid; Homo sapiens [Hong 2014]
- (2S)-[2-[2-(5-cyano-3-hydroxypyridin-2-yl)-1,3-thiazol-4-yl]acetamido](phenyl)acetic acid; Homo sapiens [Hong 2014]
- 1,1',1'',1'''-(1,4,7,10-tetraazacyclododecane-1,4,7,10-tetrayl)tetrapropan-2-ol (chelates Fe2+ in a hexacoordinative mode through four nitrogens of the macrocycle and two oxygens in side arms); Homo sapiens [Cao 2012]
- 1,1',1'',1'''-(1,4,7,10-tetraazacyclododecane-1,4,7,10-tetrayl)tetrapropan-2-ol (noncompetitive inhibition); Homo sapiens [Geng 2011]
- 2,2',2'',2'''-(1,4,7,10-tetraazacyclododecane-1,4,7,10-tetrayl)tetraacetamide (chelates Fe2+ in a hexacoordinative mode through four nitrogens of the macrocycle and two oxygens in side arms); Homo sapiens [Cao 2012]
- 2,3-dihydroxypyridine; Homo sapiens [Flagg 2012]
- 2-(2-(5-cyano-3-hydroxy-4-methylpyridin-2-yl)-5-methylthiazol-4-yl)-N-(2-(diethylamino)ethyl)acetamide; Homo sapiens [Hong 2014]
- 2-(2-(5-cyano-3-hydroxy-4-methylpyridin-2-yl)-5-phenylthiazol-4-yl)-N-(2-(pyridin-2-yl)ethyl)acetamide; Homo sapiens [Hong 2014]
- 2-(2-(5-cyano-3-hydroxypyridin-2-yl)-5-phenylthiazol-4-yl)-N-(2-(pyridin-2-yl)ethyl)acetamide; Homo sapiens [Hong 2014]
- 2-[2-(5-cyano-3-hydroxy-4-methylpyridin-2-yl)-1,3-thiazol-4-yl]-N-[2-(diethylamino)ethyl]acetamide; Homo sapiens [Hong 2014]
- 2-[2-(5-cyano-3-hydroxy-4-methylpyridin-2-yl)-1,3-thiazol-4-yl]-N-[2-(pyridin-2-yl)ethyl]acetamide; Homo sapiens [Hong 2014]
- 2-[2-(5-cyano-3-hydroxy-4-methylpyridin-2-yl)-5-methyl-1,3-thiazol-4-yl]-N-[2-(pyridin-2-yl)ethyl]acetamide; Homo sapiens [Hong 2014]
- 2-[2-(5-cyano-3-hydroxy-4-methylpyridin-2-yl)-5-methyl-1,3-thiazol-4-yl]-N-propylacetamide; Homo sapiens [Hong 2014]
- 2-[2-(5-cyano-3-hydroxypyridin-2-yl)-1,3-thiazol-4-yl]-N-(2-phenylethyl)acetamide; Homo sapiens [Hong 2014]
- 2-[2-(5-cyano-3-hydroxypyridin-2-yl)-1,3-thiazol-4-yl]-N-[(1R)-2-hydroxy-1-phenylethyl]acetamide; Homo sapiens [Hong 2014]
- 2-[2-(5-cyano-3-hydroxypyridin-2-yl)-1,3-thiazol-4-yl]-N-[(1S)-2-hydroxy-1-phenylethyl]acetamide; Homo sapiens [Hong 2014]
- 2-[2-(5-cyano-3-hydroxypyridin-2-yl)-1,3-thiazol-4-yl]-N-[2-(pyridin-2-yl)ethyl]acetamide; Homo sapiens [Hong 2014]
- 2-[2-(5-cyano-3-hydroxypyridin-2-yl)-5-methyl-1,3-thiazol-4-yl]-N-[2-(pyridin-2-yl)ethyl]acetamide; Homo sapiens [Hong 2014]
- 2-[2-[2-(5-cyano-3-hydroxypyridin-2-yl)-1,3-thiazol-4-yl]acetamido]-2-methylpropanoic acid; Homo sapiens [Hong 2014]
- 2-hydroxypyridine 1-oxide; Homo sapiens [Flagg 2012]
- 3,3'-[(pyridin-2-ylmethyl)imino]dipropanenitrile (noncompetitive inhibition); Homo sapiens [Geng 2011]
- 3,3'-[(pyridin-4-ylimino)bis(propane-3,1-diyliminomethanediyl)]diphenol (noncompetitive inhibition); Homo sapiens [Geng 2011]
- 3,3'-[(pyridin-4-ylimino)bis[propane-3,1-diylnitrilo(Z)methylylidene]]diphenol (noncompetitive inhibition); Homo sapiens [Geng 2011]
- 3,4-dihydroxybenzoate; Homo sapiens [Fan 2014]
- 3,6,9-tris(naphthalen-1-ylmethyl)-3,6,9,15-tetraazabicyclo[9.3.1]pentadeca-1(15),11,13-triene (coordinates Fe2+ via triad or tetrad from nitrogen atoms of the parent ring, which leaves vacant position for other ligands binding); Homo sapiens [Cao 2012]
- 3-carboxy-4-oxo-3,4-dihydro-1,10-phenanthroline; Homo sapiens [Hirsila 2003]
- 3-cyano-6-methyl-2(H)-pyridinone; Homo sapiens [Flagg 2012]
- 3-hydroxy-1,2-dimethyl-4(1H)-pyridinone; Homo sapiens [Flagg 2012]
- 3-hydroxy-2-methyl-4-pyrone; Homo sapiens [Flagg 2012]
- 3-hydroxypyridine-2-carbonyl-glycine; Homo sapiens [Hirsila 2003]
- 4-methylcatechol; Homo sapiens [Flagg 2012]
- 4-nitrocatechol; Homo sapiens [Flagg 2012]
- 4-tert-butylcatechol; Homo sapiens [Flagg 2012]
- 5-hydroxy-2-hydroxymethyl-4-pyrone; Homo sapiens [Flagg 2012]
- 5-hydroxy-4-oxo-4H-pyran-2-carboxylic acid; Homo sapiens [Flagg 2012]
- 5-hydroxy-6-[4-[2-oxo-2-(pyrrolidin-1-yl)ethyl]-1,3-thiazol-2-yl]pyridine-3-carbonitrile; Homo sapiens [Hong 2014]
- 6-[5-oxo-4-(1H-1,2,3-triazol-1-yl)-2,5-dihydro-1H-pyrazol-1-yl]pyridine-3-carboxylic acid; Homo sapiens, Mus musculus [Chan 2015]
- 7-[(4-chlorophenyl)[(3-hydroxypyridin-2-yl)amino]methyl]quinolin-8-ol; Homo sapiens [Osipyants 2017]
- [(1-benzyl-4-hydroxy-2-oxo-1,2-dihydroquinoline-3-carbonyl)amino]acetic acid; Homo sapiens, Mus musculus [Chan 2015]
- [(1-chloro-4-hydroxyisoquinoline-3-carbonyl)amino]acetic acid; Homo sapiens, Mus musculus [Chan 2015]
- [(2E)-3-hydroxy-2-({[(naphthalen-2-yl)methanesulfonyl]acetyl}imino)-2,3-dihydro-1,3-thiazol-4-yl]acetic acid; Homo sapiens, Mus musculus [Chan 2015]
- [(4-hydroxy-1-methyl-2-oxo-1,2-dihydroquinoline-3-carbonyl)amino]acetic acid; Homo sapiens, Mus musculus [Chan 2015]
- [2-(3-hydroxypyridin-2-yl)-1,3-thiazol-4-yl]acetic acid; Homo sapiens [Hong 2014]
- [2-(3-hydroxypyridin-2-yl)-6-oxo-1,6-dihydropyrimidin-5-yl]acetic acid; Homo sapiens [Hong 2014]
- [2-(5-cyano-3-hydroxypyridin-2-yl)-1,3-thiazol-4-yl]acetic acid; Homo sapiens [Hong 2014]
- [2-(5-cyano-3-hydroxypyridin-2-yl)-6-oxo-1,6-dihydropyrimidin-5-yl]acetic acid; Homo sapiens [Hong 2014]
- [2-[2-(5-cyano-3-hydroxypyridin-2-yl)-1,3-thiazol-4-yl]acetamido]acetic acid; Homo sapiens [Hong 2014]
- adaptaquin; Homo sapiens [Osipyants 2018]
- adaptaquin (EC50 of ca 2 mM in HIF1 ODD-luc fusion reporter assay); Homo sapiens [BRENDA reference 764560]
- AKB-6548; Homo sapiens [Hong 2014]
- BAY85-3934; Homo sapiens [Hong 2014]
- ciclopirox; Homo sapiens [Osipyants 2017]
- ciclopirox (iron chelator); Homo sapiens [Osipyants 2018]
- ciclopirox olamine; Homo sapiens [Fan 2014]
- CO releasing molecule-2 (i.e.CORM-2, [RuCl2(CO)3]2, in situ CO donor, reduces the hydroxylation of C-terminal and N-terminal oxygen-dependent degradation domains of HIF-1alpha); Homo sapiens [Mbenza 2021]
- cobalt chloride; Homo sapiens [Fan 2014]
- Cu2+; Homo sapiens [Fan 2014]
- Cu2+ (binding analysis); Homo sapiens [Flagg 2012]
- deferoxamine; Homo sapiens [Fan 2014, Hong 2014]
- dimethyloxalyl glycine (mimicks 2-oxoglutarate binding mode); Homo sapiens [Osipyants 2018]
- dimethyloxalylglycine; Homo sapiens, Mus musculus [Fan 2014, Badawi 2017, Chan 2015]
- DLDLEALA-L-3,4-dehydroproline-YIPADDDFQLR; Homo sapiens [Kwon 2011]
- DLDLEALA-L-4-thioproline-YIPADDDFQLR; Homo sapiens [Kwon 2011]
- DLDLEALA-L-piperidine-2-carboxylic acid-YIPADDDFQLR; Homo sapiens [Kwon 2011]
- DLDLEALA-L-trans-4-fluoroproline-YIPADDDFQLR; Homo sapiens [Kwon 2011]
- DLDLEALA-L-trans-4-hydroxyproline-YIPADDDFQLR; Homo sapiens [Kwon 2011]
- ethyl 3,4-dihydroxybenzoate (iron chelator that can fit inside the active center); Homo sapiens [Osipyants 2018]
- FG-0041; Homo sapiens [Hong 2014]
- FG-2216; Homo sapiens [Fan 2014, Hong 2014, Bishop 2015]
- FG-4497; Homo sapiens [Fan 2014]
- FG-4592; Homo sapiens [Osipyants 2017, Fan 2014, Hong 2014]
- FG-4592 (mimicks 2-oxoglutarate binding mode); Homo sapiens [Osipyants 2018]
- FKBP38; Homo sapiens [Fan 2014]
- GSK1278863; Homo sapiens [Hong 2014]
- GSK360A; Homo sapiens [Fan 2014, Hong 2014, Bishop 2015]
- H2O2 (poor inhibition. Prolyl hydroxylase is less sensitive to peroxide, preferential inhibition of N803-hydroxylation by FIH, EC 1.14.11.30, compared with inhibition of P402/P564 hydroxylation by PHDs); Homo sapiens [Masson 2012]
- IOX2 (mimicks 2-oxoglutarate binding mode); Homo sapiens [Osipyants 2018]
- JNJ1935 (a prolyl-hydroxylase selective inhibitor. Low concentrations of JNJ1935 selectively inhibit PHDs, whereas higher concentrations inhibit all hydroxylases, including FIH, EC 1.14.11.30, in vitro and in vivo inhibition); Homo sapiens [Nguyen 2013]
- L-mimosine; Homo sapiens [Fan 2014]
- Mn2+; Homo sapiens [Fan 2014]
- Morg-1; Homo sapiens [Fan 2014]
- N,N-dimethyl-5-[3,6,9,15-tetraazabicyclo[9.3.1]pentadeca-1(15),11,13-trien-6-ylsulfonyl]naphthalen-1-amine (coordinates Fe2+ via triad or tetrad from nitrogen atoms of the parent ring, which leaves vacant position for other ligands binding); Homo sapiens [Cao 2012]
- N-((3,4-dimethoxyphenyl)(8-hydroxyquinolin-7-yl)methyl)-2-phenylacetamide; Homo sapiens [Osipyants 2017]
- N-((3-hydroxy-6-chloroquinolin-2-yl)carbonyl)glycine; Homo sapiens [Hirsila 2003]
- N-(methoxyoxoacetyl)-glycine methyl ester (a pan-hydroxylase inhibitor, in vitro and in vivo inhibition); Homo sapiens [Nguyen 2013]
- N-[(3,4-dimethoxyphenyl)(8-hydroxyquinolin-7-yl)methyl]-2-phenylacetamide (optimized adaptaquin analog, shows no toxicity up to a 100fold increased range over EC50. The drug is ismetabolized by CYP3A4 and CYP2B6); Homo sapiens [BRENDA reference 764560]
- N-benzyl-2-[2-(3-hydroxypyridin-2-yl)-1,3-thiazol-4-yl]acetamide; Homo sapiens [Hong 2014]
- N-benzyl-2-[2-(5-cyano-3-hydroxypyridin-2-yl)-1,3-thiazol-4-yl]acetamide; Homo sapiens [Hong 2014]
- N-oxalyl-(2S)-alanine (competed by 2-oxoglutarate, no inhibition by the enantiomer N-oxalyl-(2R)-alanine); Homo sapiens [Jaakkola 2001]
- N-oxalylglycine; Homo sapiens, Mus musculus [Hong 2014, Chan 2015]
- N-oxalylglycine (competed by 2-oxoglutarate); Homo sapiens [Jaakkola 2001]
- oxalylglycine; Homo sapiens [Hirsila 2003]
- oxygen (the transiently overexpressed HPH-1 enzyme is inhibited by a low-oxygen environment); Homo sapiens [Bruick 2001]
- PN-3602; Homo sapiens [Hong 2014]
- Pyridine-2,4-dicarboxylate; Homo sapiens [Hirsila 2003]
- RuCl3 (inhibitor of PHD2 under the standard assay conditions in presence of 10 microM Fe(II). This effect can be alleviated by supplementing the enzymatic reaction mixture with excess Fe(II)); Homo sapiens [Mbenza 2021]
- tert-butyl 6-(5-oxo-4-(1H-1,2,3-triazol-1-yl)-2,5-dihydro-1H-pyrazol-1-yl)nicotinate (potent and selective inhibitor of isoform PHD2); Homo sapiens, Mus musculus [Chan 2015]
- TM6008; Homo sapiens [Fan 2014]
- TM6089; Homo sapiens [Fan 2014]
- Zn2+; Homo sapiens [Fan 2014]

Ki:
- Ki-values above 0.3 mM: pyridine-2,5-dicarboxylate and 3,4-dihydroxybenzoic acid; Homo sapiens [Hirsila 2003]
- inhibition kinetics, overview; Homo sapiens [Geng 2011]
- 0.0002 mM for N-((3-hydroxy-6-chloroquinolin-2-yl)carbonyl)glycine (pH 7.8, 37°C); Homo sapiens [Hirsila 2003]
- 0.0008 mM for N-((3-hydroxy-6-chloroquinolin-2-yl)carbonyl)glycine (pH 7.8, 37°C); Homo sapiens [Hirsila 2003]
- 0.001 mM for 3-hydroxypyridine-2-carbonyl-glycine (pH 7.8, 37°C); Homo sapiens [Hirsila 2003]
- 0.00191 mM for 3,6,9-tris(naphthalen-1-ylmethyl)-3,6,9,15-tetraazabicyclo[9.3.1]pentadeca-1(15),11,13-triene (recombinant enzyme, pH 7.0, 37°C); Homo sapiens [Cao 2012]
- 0.002 mM for 3-hydroxypyridine-2-carbonyl-glycine (pH 7.8, 37°C); Homo sapiens [Hirsila 2003]
- 0.00249 mM for N,N-dimethyl-5-[3,6,9,15-tetraazabicyclo[9.3.1]pentadeca-1(15),11,13-trien-6-ylsulfonyl]naphthalen-1-amine (recombinant enzyme, pH 7.0, 37°C); Homo sapiens [Cao 2012]
- 0.00628 mM for 1,1',1'',1'''-(1,4,7,10-tetraazacyclododecane-1,4,7,10-tetrayl)tetrapropan-2-ol (recombinant enzyme, pH 7.0, 37°C); Homo sapiens [Cao 2012]
- 0.007 mM for Pyridine-2,4-dicarboxylate (pH 7.8, 37°C); Homo sapiens [Hirsila 2003]
- 0.008 mM for oxalylglycine (pH 7.8, 37°C); Homo sapiens [Hirsila 2003]
- 0.008 mM for Pyridine-2,4-dicarboxylate (pH 7.8, 37°C); Homo sapiens [Hirsila 2003]
- 0.00998 mM for 2,2',2'',2'''-(1,4,7,10-tetraazacyclododecane-1,4,7,10-tetrayl)tetraacetamide (recombinant enzyme, pH 7.0, 37°C); Homo sapiens [Cao 2012]
- 0.01 mM for 3-carboxy-4-oxo-3,4-dihydro-1,10-phenanthroline (pH 7.8, 37°C); Homo sapiens [Hirsila 2003]
- 0.01 mM for oxalylglycine (pH 7.8, 37°C); Homo sapiens [Hirsila 2003]
- 0.015 mM for 3-hydroxypyridine-2-carbonyl-glycine (pH 7.8, 37°C); Homo sapiens [Hirsila 2003]
- 0.0253 mM for 3,3'-[(pyridin-4-ylimino)bis[propane-3,1-diylnitrilo(Z)methylylidene]]diphenol (recombinant enzyme, pH 7.0, 37°C); Homo sapiens [Geng 2011]
- 0.03 mM for 3-carboxy-4-oxo-3,4-dihydro-1,10-phenanthroline (pH 7.8, 37°C); Homo sapiens [Hirsila 2003]
- 0.04 mM for Pyridine-2,4-dicarboxylate (pH 7.8, 37°C); Homo sapiens [Hirsila 2003]
- 0.05 mM for oxalylglycine (pH 7.8, 37°C); Homo sapiens [Hirsila 2003]
- 0.067 mM for 1,1',1'',1'''-(1,4,7,10-tetraazacyclododecane-1,4,7,10-tetrayl)tetrapropan-2-ol (recombinant enzyme, pH 7.0, 37°C); Homo sapiens [Geng 2011]
- 0.0673 mM for 3,3'-[(pyridin-4-ylimino)bis(propane-3,1-diyliminomethanediyl)]diphenol (recombinant enzyme, pH 7.0, 37°C); Homo sapiens [Geng 2011]
- 0.0821 mM for 3,3'-[(pyridin-2-ylmethyl)imino]dipropanenitrile (recombinant enzyme, pH 7.0, 37°C); Homo sapiens [Geng 2011]

IC50:
- 0.0000016 mM for tert-butyl 6-(5-oxo-4-(1H-1,2,3-triazol-1-yl)-2,5-dihydro-1H-pyrazol-1-yl)nicotinate (isoform PHD2, pH and temperature not specified in the publication); Homo sapiens, Mus musculus [Chan 2015]
- 0.0000022 mM for N-oxalylglycine (isoform PHD2, pH and temperature not specified in the publication); Homo sapiens, Mus musculus [Chan 2015]
- 0.0000048 mM for 6-[5-oxo-4-(1H-1,2,3-triazol-1-yl)-2,5-dihydro-1H-pyrazol-1-yl]pyridine-3-carboxylic acid (isoform PHD2, pH and temperature not specified in the publication); Homo sapiens [Chan 2015]
- 0.000022 mM for [(1-benzyl-4-hydroxy-2-oxo-1,2-dihydroquinoline-3-carbonyl)amino]acetic acid (isoform PHD2, pH and temperature not specified in the publication); Homo sapiens [Chan 2015]
- 0.0004 mM for 2-(2-(5-cyano-3-hydroxy-4-methylpyridin-2-yl)-5-methylthiazol-4-yl)-N-(2-(diethylamino)ethyl)acetamide (pH and temperature not specified in the publication); Homo sapiens [Hong 2014]
- 0.0007 mM for 2-[2-(5-cyano-3-hydroxy-4-methylpyridin-2-yl)-1,3-thiazol-4-yl]-N-[2-(pyridin-2-yl)ethyl]acetamide (pH and temperature not specified in the publication); Homo sapiens [Hong 2014]
- 0.0008 mM for 2-[2-(5-cyano-3-hydroxy-4-methylpyridin-2-yl)-5-methyl-1,3-thiazol-4-yl]-N-[2-(pyridin-2-yl)ethyl]acetamide (pH and temperature not specified in the publication); Homo sapiens [Hong 2014]
- 0.0012 mM for 2-[2-(5-cyano-3-hydroxypyridin-2-yl)-5-methyl-1,3-thiazol-4-yl]-N-[2-(pyridin-2-yl)ethyl]acetamide (pH and temperature not specified in the publication); Homo sapiens [Hong 2014]
- 0.0014 mM for 2-[2-(5-cyano-3-hydroxy-4-methylpyridin-2-yl)-5-methyl-1,3-thiazol-4-yl]-N-propylacetamide (pH and temperature not specified in the publication); Homo sapiens [Hong 2014]
- 0.002 mM for 5-hydroxy-6-[4-[2-oxo-2-(pyrrolidin-1-yl)ethyl]-1,3-thiazol-2-yl]pyridine-3-carbonitrile (pH and temperature not specified in the publication); Homo sapiens [Hong 2014]
- 0.0021 mM for 2-[2-(5-cyano-3-hydroxypyridin-2-yl)-1,3-thiazol-4-yl]-N-[(1R)-2-hydroxy-1-phenylethyl]acetamide (pH and temperature not specified in the publication); Homo sapiens [Hong 2014]
- 0.0022 mM for [2-[2-(5-cyano-3-hydroxypyridin-2-yl)-1,3-thiazol-4-yl]acetamido]acetic acid (pH and temperature not specified in the publication); Homo sapiens [Hong 2014]
- 0.0024 mM for 2-[2-(5-cyano-3-hydroxypyridin-2-yl)-1,3-thiazol-4-yl]-N-[(1S)-2-hydroxy-1-phenylethyl]acetamide (pH and temperature not specified in the publication); Homo sapiens [Hong 2014]
- 0.0026 mM for (2R)-[2-[2-(5-cyano-3-hydroxypyridin-2-yl)-1,3-thiazol-4-yl]acetamido](phenyl)acetic acid (pH and temperature not specified in the publication); Homo sapiens [Hong 2014]
- 0.0028 mM for (2S)-[2-[2-(5-cyano-3-hydroxypyridin-2-yl)-1,3-thiazol-4-yl]acetamido](phenyl)acetic acid (pH and temperature not specified in the publication); Homo sapiens [Hong 2014]
- 0.003 mM for 2-[2-(5-cyano-3-hydroxypyridin-2-yl)-1,3-thiazol-4-yl]-N-[2-(pyridin-2-yl)ethyl]acetamide (pH and temperature not specified in the publication); Homo sapiens [Hong 2014]
- 0.003 mM for 2-hydroxypyridine 1-oxide (pH 7.0, 37°C); Homo sapiens [Flagg 2012]
- 0.0034 mM for 2-[2-(5-cyano-3-hydroxypyridin-2-yl)-1,3-thiazol-4-yl]-N-(2-phenylethyl)acetamide (pH and temperature not specified in the publication); Homo sapiens [Hong 2014]
- 0.0038 mM for 2-[2-(5-cyano-3-hydroxy-4-methylpyridin-2-yl)-1,3-thiazol-4-yl]-N-[2-(diethylamino)ethyl]acetamide (pH and temperature not specified in the publication); Homo sapiens [Hong 2014]
- 0.0039 mM for FG-2216 (pH and temperature not specified in the publication); Homo sapiens [Hong 2014]
- 0.004 mM for 4-methylcatechol (pH 7.0, 37°C); Homo sapiens [Flagg 2012]
- 0.005 mM for 2,3-dihydroxypyridine (pH 7.0, 37°C); Homo sapiens [Flagg 2012]
- 0.0054 mM for N-benzyl-2-[2-(5-cyano-3-hydroxypyridin-2-yl)-1,3-thiazol-4-yl]acetamide (pH and temperature not specified in the publication); Homo sapiens [Hong 2014]
- 0.0057 mM for 2-(2-(5-cyano-3-hydroxy-4-methylpyridin-2-yl)-5-phenylthiazol-4-yl)-N-(2-(pyridin-2-yl)ethyl)acetamide (pH and temperature not specified in the publication); Homo sapiens [Hong 2014]
- 0.006 mM for 4-nitrocatechol (pH 7.0, 37°C); Homo sapiens [Flagg 2012]
- 0.006 mM for [2-(5-cyano-3-hydroxypyridin-2-yl)-1,3-thiazol-4-yl]acetic acid (pH and temperature not specified in the publication); Homo sapiens [Hong 2014]
- 0.0073 mM for 2-[2-[2-(5-cyano-3-hydroxypyridin-2-yl)-1,3-thiazol-4-yl]acetamido]-2-methylpropanoic acid (pH and temperature not specified in the publication); Homo sapiens [Hong 2014]
- 0.0103 mM for 3,6,9-tris(naphthalen-1-ylmethyl)-3,6,9,15-tetraazabicyclo[9.3.1]pentadeca-1(15),11,13-triene (recombinant enzyme, pH 7.0, 37°C); Homo sapiens [Cao 2012]
- 0.0128 mM for 3,3'-[(pyridin-4-ylimino)bis(propane-3,1-diyliminomethanediyl)]diphenol (recombinant enzyme, pH 7.0, 37°C); Homo sapiens [Geng 2011]
- 0.0135 mM for [2-(5-cyano-3-hydroxypyridin-2-yl)-6-oxo-1,6-dihydropyrimidin-5-yl]acetic acid (pH and temperature not specified in the publication); Homo sapiens [Hong 2014]
- 0.016 mM for 3,3'-[(pyridin-4-ylimino)bis[propane-3,1-diylnitrilo(Z)methylylidene]]diphenol (recombinant enzyme, pH 7.0, 37°C); Homo sapiens [Geng 2011]
- 0.0207 mM for N,N-dimethyl-5-[3,6,9,15-tetraazabicyclo[9.3.1]pentadeca-1(15),11,13-trien-6-ylsulfonyl]naphthalen-1-amine (recombinant enzyme, pH 7.0, 37°C); Homo sapiens [Cao 2012]
- 0.024 mM for 2-(2-(5-cyano-3-hydroxypyridin-2-yl)-5-phenylthiazol-4-yl)-N-(2-(pyridin-2-yl)ethyl)acetamide (pH and temperature not specified in the publication); Homo sapiens [Hong 2014]
- 0.0244 mM for CO releasing molecule-2 (substrate DLDLEMLAPYIPTIISLDF, pH 7.5, 37°C); Homo sapiens [Mbenza 2021]
- 0.0275 mM for [2-(3-hydroxypyridin-2-yl)-6-oxo-1,6-dihydropyrimidin-5-yl]acetic acid (pH and temperature not specified in the publication); Homo sapiens [Hong 2014]
- 0.0295 mM for 1,1',1'',1'''-(1,4,7,10-tetraazacyclododecane-1,4,7,10-tetrayl)tetrapropan-2-ol (recombinant enzyme, pH 7.0, 37°C); Homo sapiens [Geng 2011]
- 0.03 mM for 4-tert-butylcatechol (pH 7.0, 37°C); Homo sapiens [Flagg 2012]
- 0.03 mM for 5-hydroxy-4-oxo-4H-pyran-2-carboxylic acid (pH 7.0, 37°C); Homo sapiens [Flagg 2012]
- 0.0309 mM for 2,2',2'',2'''-(1,4,7,10-tetraazacyclododecane-1,4,7,10-tetrayl)tetraacetamide (recombinant enzyme, pH 7.0, 37°C); Homo sapiens [Cao 2012]
- 0.0342 mM for CO releasing molecule-2 (substrate DALTLLAPAAGDTIISLDF, pH 7.5, 37°C); Homo sapiens [Mbenza 2021]
- 0.0397 mM for 1,1',1'',1'''-(1,4,7,10-tetraazacyclododecane-1,4,7,10-tetrayl)tetrapropan-2-ol (recombinant enzyme, pH 7.0, 37°C); Homo sapiens [Cao 2012]
- 0.04 mM for 3-hydroxy-1,2-dimethyl-4(1H)-pyridinone (pH 7.0, 37°C); Homo sapiens [Flagg 2012]
- 0.0468 mM for CO releasing molecule-2 (substrate DALTLLAPAAGDTIISLDF, pH 7.5, 37°C); Homo sapiens [Mbenza 2021]
- 0.0604 mM for 3,3'-[(pyridin-2-ylmethyl)imino]dipropanenitrile (recombinant enzyme, pH 7.0, 37°C); Homo sapiens [Geng 2011]
- 0.081 mM for N-benzyl-2-[2-(3-hydroxypyridin-2-yl)-1,3-thiazol-4-yl]acetamide (pH and temperature not specified in the publication); Homo sapiens [Hong 2014]
- 0.1425 mM for CO releasing molecule-2 (substrate DLDLEMLAPYIPMDDDFQL, pH 7.5, 37°C); Homo sapiens [Mbenza 2021]
- 0.195 mM for [2-(3-hydroxypyridin-2-yl)-1,3-thiazol-4-yl]acetic acid (pH and temperature not specified in the publication); Homo sapiens [Hong 2014]
- 0.4 mM for 5-hydroxy-2-hydroxymethyl-4-pyrone (pH 7.0, 37°C); Homo sapiens [Flagg 2012]
- 1 mM for 3-cyano-6-methyl-2(H)-pyridinone (above, pH 7.0, 37°C); Homo sapiens [Flagg 2012]
- 1 mM for 3-hydroxy-2-methyl-4-pyrone (above, pH 7.0, 37°C); Homo sapiens [Flagg 2012]

KM:
- kinetics, overview; Homo sapiens [Cao 2012]
- steady-state kinetic analysis and substrate selectivity for hypoxia-inducible factor and 2-oxoglutarate; Homo sapiens [Pappalardi 2011]
- 0.000016 mM for hypoxia-inducible factor1alpha C-terminal oxygen-dependent degradation domain-L-proline (pH 7.5, 25°C, PHD3); Homo sapiens [Pappalardi 2011]
- 0.0007 mM for 2-oxoglutarate (mutant enzyme T387N, at pH 7.0 and 37°C); Homo sapiens [Pektas 2015]
- 0.00075-0.00094 mM for hypoxia-inducible factor1alpha C-terminal oxygen-dependent degradation domain-L-proline (pH 7.5, 25°C, PHD2); Homo sapiens [Pappalardi 2011]
- 0.0008 mM for DLDLEALAPYIPADDDFQL (wild type isoform PHD2, at pH 7.0 and 37°C); Homo sapiens [Pektas 2015]
- 0.0009 mM for 2-oxoglutarate (wild type isoform PHD2, at pH 7.0 and 37°C); Homo sapiens [Pektas 2015]
- 0.001 mM for hypoxia-inducible factor-L-proline (C-terminal oxygen degradation domain DLDLEALAP564YIPADDDFQL mutant M561A/M568A in absence of NaCl, pH 7.0, 37°C); Homo sapiens [Pektas 2013]
- 0.0014 mM for DLDLEALAPYIPADDDFQL (mutant enzyme T387N, at pH 7.0 and 37°C); Homo sapiens [Pektas 2015]
- 0.0041 mM for DLDLEALAPYIPADDDFQL (mutant enzyme T387A, at pH 7.0 and 37°C); Homo sapiens [Pektas 2015]
- 0.0042 mM for hypoxia-inducible factor-L-proline (C-terminal oxygen degradation domain DLDLEALAP564YIPADDDFQL mutant M561A/M568A in presence of 100 mM NaCl, pH 7.0, 37°C); Homo sapiens [Pektas 2013]
- 0.0047-0.023 mM for hypoxia-inducible factor2alpha C-terminal oxygen-dependent degradation domain-L-proline (pH 7.5, 25°C, PHD3); Homo sapiens [Pappalardi 2011]
- 0.0052 mM for DLDLEMLAPYIPMDDDFQL (pH 7.5, 37°C); Homo sapiens [Mbenza 2021]
- 0.006 mM for DALDLEMLAPYISMDDDFQL (pH 7.8, 37°C); Homo sapiens [Hirsila 2003]
- 0.006 mM for DLDLEMLAPYIPMDDDFQLRSFDQ (pH 7.8, 37°C); Homo sapiens [Hirsila 2003]
- 0.007 mM for 2-oxoglutarate (pH 7.0, 37°C); Homo sapiens [Flagg 2012]
- 0.007 mM for DALDLEMLAPYISMDDDFQL (pH 7.8, 37°C); Homo sapiens [Hirsila 2003]
- 0.007 mM for DLDLEMLAPYIPMDDDF (pH 7.8, 37°C); Homo sapiens [Hirsila 2003]
- 0.007 mM for DLDLEMLAPYIPMDDDFQL (pH 7.8, 37°C); Homo sapiens [Hirsila 2003]
- 0.007 mM for DLEMLAPYIPMDDDFQL (pH 7.8, 37°C); Homo sapiens [Hirsila 2003]
- 0.007 mM for EMLAPYIPMDDDFQL (pH 7.8, 37°C); Homo sapiens [Hirsila 2003]
- 0.008 mM for DLDLEMLAPYIPMDDDFQL (pH 7.8, 37°C); Homo sapiens [Hirsila 2003]
- 0.008 mM for DLDLEMLAPYIPMDDDFQLRSFDQ (pH 7.8, 37°C); Homo sapiens [Hirsila 2003]
- 0.009 mM for DLDLEMLAPYIPMDD (pH 7.8, 37°C); Homo sapiens [Hirsila 2003]
- 0.01 mM for DLDLEMLAPAIPMDDDFQL (pH 7.8, 37°C); Homo sapiens [Hirsila 2003]
- 0.011 mM for ELDLETLAPYIPMDGEDFQ (pH 7.8, 37°C); Homo sapiens [Hirsila 2003]
- 0.011 mM for hypoxia-inducible factor-L-proline (N-terminal oxygen degradation domain DALTLLAP402AAGDTIISLDYG mutant F413Y in presence of 100 mM NaCl, pH 7.0, 37°C); Homo sapiens [Pektas 2013]
- 0.012 mM for 2-oxoglutarate (mutant enzyme T387A, at pH 7.0 and 37°C); Homo sapiens [Pektas 2015]
- 0.014 mM for DLEMLAPYIPMDDDFQL (pH 7.8, 37°C); Homo sapiens [Hirsila 2003]
- 0.014 mM for hypoxia-inducible factor-L-proline (N-terminal oxygen degradation domain DALTLLAP402AAGDTIISLDYG mutant F413Y in absence of NaCl, pH 7.0, 37°C); Homo sapiens [Pektas 2013]
- 0.015 mM for DALDLEMLAPYISMDDDFQL (pH 7.8, 37°C); Homo sapiens [Hirsila 2003]
- 0.015 mM for LAPYIPMDDDFQL (pH 7.8, 37°C); Homo sapiens [Hirsila 2003]
- 0.02 mM for DLDLEMLAPAIPMDDDFQL (pH 7.8, 37°C); Homo sapiens [Hirsila 2003]
- 0.02 mM for DLDLEMLAPGIPMDDDFQL (pH 7.8, 37°C); Homo sapiens [Hirsila 2003]
- 0.03 mM for DLDLEMLAPYIPMD (pH 7.8, 37°C); Homo sapiens [Hirsila 2003]
- 0.03 mM for ELDLETLAPYIPMDGEDFQ (pH 7.8, 37°C); Homo sapiens [Hirsila 2003]
- 0.035 mM for EMLAPYIPMDDDFQL (pH 7.8, 37°C); Homo sapiens [Hirsila 2003]
- 0.0366 mM for DALTLLAPAAGDTIISLDF (pH 7.5, 37°C); Homo sapiens [Mbenza 2021]
- 0.05 mM for DLDLEMLAPYIPMDDDF (pH 7.8, 37°C); Homo sapiens [Hirsila 2003]
- 0.05 mM for EMLAPYIPMDD (pH 7.8, 37°C); Homo sapiens [Hirsila 2003]
- 0.055 mM for 2-oxoglutarate (pH 7.8, 37°C); Homo sapiens [Hirsila 2003]
- 0.06 mM for 2-oxoglutarate (pH 7.8, 37°C); Homo sapiens [Hirsila 2003]
- 0.06 mM for DLDLEMLAPYIPMDD (pH 7.8, 37°C); Homo sapiens [Hirsila 2003]
- 0.06 mM for EPEELAQLAPTPGDAIISLD (pH 7.8, 37°C); Homo sapiens [Hirsila 2003]
- 0.067 mM for hypoxia-inducible factor-L-proline (recombinant enzyme, pH 7.0, 37°C); Homo sapiens [Cao 2012]
- 0.07 mM for DLDLEMLAPYIPMDDDF (pH 7.8, 37°C); Homo sapiens [Hirsila 2003]
- 0.07 mM for EEPDLSCLAPFVDTYDMMQM (pH 7.8, 37°C); Homo sapiens [Hirsila 2003]
- 0.08 mM for EMLAPYIPMDDDFQL (pH 7.8, 37°C); Homo sapiens [Hirsila 2003]
- 0.1 mM for DLDLEMLAPYIPMD (pH 7.8, 37°C); Homo sapiens [Hirsila 2003]
- 0.1 mM for DLDLEMLAPYIPMDD (pH 7.8, 37°C); Homo sapiens [Hirsila 2003]
- 0.1 mM for EEPDLSCLAPFVDTYDMMQM (pH 7.8, 37°C); Homo sapiens [Hirsila 2003]
- 0.1 mM for EPEELAQLAPTPGDAIISLD (pH 7.8, 37°C); Homo sapiens [Hirsila 2003]
- 0.1 mM for O2 (mutant enzyme T387A, at pH 7.0 and 37°C); Homo sapiens [Pektas 2015]
- 0.1071 mM for DALTLLAPAAGDTIISLDF (pH 7.5, 37°C); Homo sapiens [Mbenza 2021]
- 0.13 mM for DALTLLAPAAGDTIISLFG (pH 7.8, 37°C); Homo sapiens [Hirsila 2003]
- 0.1306 mM for DLDLEMLAPYIPTIISLDF (pH 7.5, 37°C); Homo sapiens [Mbenza 2021]
- 0.23 mM for O2 (pH 7.8, 37°C); Homo sapiens [Hirsila 2003]
- 0.25 mM for O2 (pH 7.8, 37°C); Homo sapiens [Hirsila 2003]
- 0.38 mM for DALTLLAPAAGDTIISLFG (pH 7.8, 37°C); Homo sapiens [Hirsila 2003]
- 0.53 mM for O2 (wild type isoform PHD2, at pH 7.0 and 37°C); Homo sapiens [Pektas 2015]
- 0.76 mM for O2 (mutant enzyme T387N, at pH 7.0 and 37°C); Homo sapiens [Pektas 2015]

Enzyme: EC 1.14.11.29: hypoxia-inducible factor-proline dioxygenase.

References:
[Hirsila 2003] Hirsila, M.; Koivunen, P.; Gunzler, V.; Kivirikko, K.I.; Myllyharju, J. Characterization of the human prolyl 4-hydroxylases that modify the hypoxia-inducible factor (2003), J. Biol. Chem., 278, 30772-30780.
[Ivan 2001] Ivan, M.; Kondo, K.; Yang, H.F.; Kim, W.; Valiando, J.; Ohh, M.; Salic, A.; Asara, J.M.; Lane, W.S.; Kaelin, W.G. HIF alpha targeted for VHL-mediated destruction by proline hydroxylation: Implications for O2 sensing (2001), Science, 292, 464-468.
[Jaakkola 2001] Jaakkola, P.; Mole, D.R.; Tian, Y.M.; Wilson, M.I.; Gielbert, J.; Gaskell, S.J.; von Kriegsheim, A.; Hebestreit, H.F.; Mukherji, M.; Schofield, C.J.; Maxwell, P.H.; Pugh, C.W.; Ratcliffe, P.J. Targeting of HIF-alpha to the von Hippel-Lindau ubiquitylation complex by O2-regulated prolyl hydroxylation (2001), Science, 292, 468-472.
[Bruick 2001] Bruick, R.K.; McKnight, S.L. A conserved family of prolyl-4-hydroxylases that modify HIF (2001), Science, 294, 1337-1340.
[Pappalardi 2011] Pappalardi, M.B.; McNulty, D.E.; Martin, J.D.; Fisher, K.E.; Jiang, Y.; Burns, M.C.; Zhao, H.; Ho, T.; Sweitzer, S.; Schwartz, B.; Annan, R.S.; Copeland, R.A.; Tummino, P.J.; Luo, L. Biochemical characterization of human HIF hydroxylases using HIF protein substrates that contain all three hydroxylation sites (2011), Biochem. J., 436, 363-369.
[Kwon 2011] Kwon, H.S.; Choi, Y.K.; Kim, J.W.; Park, Y.K.; Yang, E.G.; Ahn, D.R. Inhibition of a prolyl hydroxylase domain (PHD) by substrate analog peptides (2011), Bioorg. Med. Chem. Lett., 21, 4325-4328.
[Masson 2012] Masson, N.; Singleton, R.S.; Sekirnik, R.; Trudgian, D.C.; Ambrose, L.J.; Miranda, M.X.; Tian, Y.M.; Kessler, B.M.; Schofield, C.J.; Ratcliffe, P.J. The FIH hydroxylase is a cellular peroxide sensor that modulates HIF transcriptional activity (2012), EMBO Rep., 13, 251-257.
[Nguyen 2013] Nguyen, L.K.; Cavadas, M.A.; Scholz, C.C.; Fitzpatrick, S.F.; Bruning, U.; Cummins, E.P.; Tambuwala, M.M.; Manresa, M.C.; Kholodenko, B.N.; Taylor, C.T.; Cheong, A. A dynamic model of the hypoxia-inducible factor 1alpha (HIF-1alpha) network (2013), J. Cell Sci., 126, 1454-1463.
[Geng 2011] Geng, Z.; Zhu, J.; Cao, J.; Geng, J.; Song, X.; Zhang, Z.; Bian, N.; Wang, Z. Effects of polynitrogen compounds on the activity of recombinant human HIF-1alpha prolyl hydroxylase 3 in E. coli (2011), J. Inorg. Biochem., 105, 391-399.
[Flagg 2012] Flagg, S.C.; Martin, C.B.; Taabazuing, C.Y.; Holmes, B.E.; Knapp, M.J. Screening chelating inhibitors of HIF-prolyl hydroxylase domain 2 (PHD2) and factor inhibiting HIF (FIH) (2012), J. Inorg. Biochem., 113, 25-30.
[Pektas 2013] Pektas, S.; Knapp, M.J. Substrate preference of the HIF-prolyl hydroxylase-2 (PHD2) and substrate-induced conformational change (2013), J. Inorg. Biochem., 126, 55-60.
[Cao 2012] Cao, J.; Geng, Z.; Ma, X.; Wen, J.; Yin, Y.; Wang, Z. Evidence for inhibition of HIF-1alpha prolyl hydroxylase 3 activity by four biologically active tetraazamacrocycles (2012), Org. Biomol. Chem., 10, 3913-3923.
[Tarhonskaya 2014] Tarhonskaya, H.; Chowdhury, R.; Leung, I.K.; Loik, N.D.; McCullagh, J.S.; Claridge, T.D.; Schofield, C.J.; Flashman, E. Investigating the contribution of the active site environment to the slow reaction of hypoxia-inducible factor prolyl hydroxylase domain 2 with oxygen (2014), Biochem. J., 463, 363-372 .
[Pektas 2015] Pektas, S.; Taabazuing, C.Y.; Knapp, M.J. Increased turnover at limiting O2 concentrations by the Thr387 -> Ala variant of HIF-prolyl hydroxylase PHD2 (2015), Biochemistry, 54, 2851-2857 .
[Osipyants 2017] Osipyants, A.; Smirnova, N.; Khristichenko, A.; Hushpulian, D.; Nikulin, S.; Chubar, T.; Zakhariants, A.; Tishkov, V.; Gazaryan, I.; Poloznikov, A. Enzyme–substrate reporters for evaluation of substrate specificity of HIF prolyl hydroxylase isoforms (2017), Biochemistry, 82, 1207-1214 .
[Fan 2014] Fan, L.; Li, J.; Yu, Z.; Dang, X.; Wang, K. The hypoxia-inducible factor pathway, prolyl hydroxylase domain protein inhibitors, and their roles in bone repair and regeneration (2014), BioMed Res. Int., 2014, 239356 .
[Hong 2014] Hong, Y.R.; Kim, H.T.; Ro, S.; Cho, J.M.; Lee, S.H.; Kim, I.S.; Jung, Y.H. Discovery of novel 2-[2-(3-hydroxy-pyridin-2-yl)-thiazol-4-yl]-acetamide derivatives as HIF prolyl 4-hydroxylase inhibitors; SAR, synthesis and modeling evaluation (2014), Bioorg. Med. Chem. Lett., 24, 3142-3145 .
[Bishop 2015] Bishop, T.; Ratcliffe, P.J. HIF hydroxylase pathways in cardiovascular physiology and medicine (2015), Circ. Res., 117, 65-79 .
[Badawi 2017] Badawi, Y.; Shi, H. Relative contribution of prolyl hydroxylase-dependent and -independent degradation of HIF-1alpha by proteasomal pathways in cerebral ischemia (2017), Front. Neurosci., 11, 239 .
[Arsenault 2016] Arsenault, P.R.; Song, D.; Chung, Y.J.; Khurana, T.S.; Lee, F.S. The zinc finger of prolyl hydroxylase domain protein 2 is essential for efficient hydroxylation of hypoxia-inducible factor alpha (2016), Mol. Cell. Biol., 36, 2328-2343 .
[Chan 2015] Chan, M.C.; Atasoylu, O.; Hodson, E.; Tumber, A.; Leung, I.K.; Chowdhury, R.; Gomez-Perez, V.; Demetriades, M.; Rydzik, A.M.; Holt-Martyn, J.; Tian, Y.M.; Bishop, T.; Claridge, T.D.; Kawamura, A.; Pugh, C.W.; Ratcliffe, P.J.; Schofield, C.J. Potent and selective triazole-based inhibitors of the hypoxia-inducible factor prolyl-hydroxylases with activity in the murine brain (2015), PLoS ONE, 10, e0132004 .
[Osipyants 2018] Osipyants, A.I.; Poloznikov, A.A.; Smirnova, N.A.; Hushpulian, D.M.; Khristichenko, A.Y.; Chubar, T.A.; Zakhariants, A.A.; Ahuja, M.; Gaisina, I.N.; Thomas, B.; Brown, A.M.; Gazaryan, I.G.; Tishkov, V.I. L-ascorbic acid A true substrate for HIF prolyl hydroxylase? (2018), Biochimie, 147, 46-54 .
[Mbenza 2021] Mbenza, N.M.; Nasarudin, N.; Vadakkedath, P.G.; Patel, K.; Ismail, A.Z.; Hanif, M.; Wright, L.J.; Sarojini, V.; Hartinger, C.G.; Leung, I.K.H. Carbon monoxide is an inhibitor of HIF prolyl hydroxylase domain 2 (2021), ChemBioChem, 22, 2521-2525 .
[BRENDA reference 764560] BRENDA reference 764560 
[Myllykoski 2021] Myllykoski, M.; Sutinen, A.; Koski, M.; Kallio, J.; Raasakka, A.; Myllyharju, J.; Wierenga, R.; Koivunen, P. Structure of transmembrane prolyl 4-hydroxylase reveals unique organization of EF and dioxygenase domains (2021), J. Biol. Chem., 296, 100197 .